A human gene variant entry

Variations:
mutations; OmimVar: 300365

Networks:
TLR signaling (nt06517)

Diseases:
Defects of toll-like receptor signaling (H00096)

Name of this variant: TLR7 mutation
KEGG variant 51284v1, Homo sapiens
Type: Loss of function
Gene: TLR7  toll-like receptor 7 precursor

References:
Zhang Q et al. Recessive inborn errors of type I IFN immunity in children with COVID-19 pneumonia. J Exp Med 219:e20220131 (2022) doi:10.1084/jem.20220131
